Negative regulation of Hippo signaling by STRIPAK complex via STRN4:MAP4K4(Human).
Organism: Homo sapiens
Type: Gene Ontology causal activity model
the information for strn4 is lost because is part of the STRIPAK complex but doesn't act out of the complex
Gene products: LATS1, LATS2, MAP4K4, STRN4, TEAD1, TEAD2, TEAD3, TEAD4, WWTR1, YAP1

Activities:
1. protein-macromolecule adaptor activity, enabled by FAR/SIP/STRIPAK complex (made of STRN4) [PMID 32640226]
   input: MAP4K4 [PMID 32640226]
   occurs in: cytoplasm [PMID 32640226]
   part of: negative regulation of hippo signaling [PMID 32640226]
   directly negatively regulates (-) step 2 (MAP4K4 MAP kinase kinase kinase kinase activity) [PMID 32640226]
2. MAP kinase kinase kinase kinase activity, enabled by MAP4K4 [PMID 26437443, PMID 32640226]
   input: LATS1 [PMID 26437443]; LATS2 [PMID 26437443]
   occurs in: cytoplasm [PMID 26437443]
   part of: positive regulation of hippo signaling [PMID 26437443, PMID 32640226]
   directly positively regulates (+) step 4 (LATS1 protein serine/threonine kinase activity) [PMID 26437443]; step 3 (LATS2 protein serine/threonine kinase activity) [PMID 26437443]
3. protein serine/threonine kinase activity, enabled by LATS2 [PMID 35429439]
   input: WWTR1 [PMID 35429439]; YAP1 [PMID 35429439]
   occurs in: cytoplasm [PMID 35429439]
   part of: hippo signaling [PMID 35429439]
   directly negatively regulates (-) step 6 (YAP1 transcription coregulator activity) [PMID 35429439]; step 5 (WWTR1 transcription coregulator activity) [PMID 35429439]
4. protein serine/threonine kinase activity, enabled by LATS1 [PMID 35429439]
   input: YAP1 [PMID 35429439]; WWTR1 [PMID 35429439]
   occurs in: cytoplasm [PMID 35429439]
   part of: hippo signaling [PMID 35429439]
   directly negatively regulates (-) step 6 (YAP1 transcription coregulator activity) [PMID 35429439]; step 5 (WWTR1 transcription coregulator activity) [PMID 35429439]
5. transcription coregulator activity, enabled by WWTR1 [PMID 19010321]
   occurs in: nucleus [PMID 19010321]
   part of: hippo signaling [PMID 35429439]
6. transcription coregulator activity, enabled by YAP1 [PMID 18158288]
   input: TEAD1 [PMID 18579750]; TEAD2 [PMID 18579750]; TEAD3 [PMID 18579750]; TEAD4 [PMID 18579750]
   occurs in: nucleus [PMID 35429439]
   part of: hippo signaling [PMID 35429439]